RHEA:76947: 3-methyl-2-aminobutane + NADP(+) + H2O = 3-methylbutan-2-one + NH4(+) + NADPH + H(+)

Left side:
- 3-methyl-2-aminobutane [3-methyl-butan-2-aminium]: CHEBI:195480; formula C5H14N, charge 1; SMILES CC(C)C(C)[NH3+]
- NADP(+) [NADP(3−)]: CHEBI:58349; formula C21H25N7O17P3, charge -3; SMILES NC(=O)c1ccc[n+]([C@@H]2O[C@H](COP(=O)([O-])OP(=O)([O-])OC[C@H]3O[C@@H](n4cnc5c(N)ncnc54)[C@H](OP(=O)([O-])[O-])[C@@H]3O)[C@@H](O)[C@H]2O)c1
- H2O [water]: CHEBI:15377; formula H2O, charge 0; SMILES O
Right side:
- 3-methylbutan-2-one: CHEBI:179699; formula C5H10O, charge 0; SMILES CC(=O)C(C)C
- NH4(+) [ammonium]: CHEBI:28938; formula H4N, charge 1; SMILES [NH4+]
- NADPH [NADPH(4−)]: CHEBI:57783; formula C21H26N7O17P3, charge -4; SMILES NC(=O)C1=CN([C@@H]2O[C@H](COP(=O)([O-])OP(=O)([O-])OC[C@H]3O[C@@H](n4cnc5c(N)ncnc54)[C@H](OP(=O)([O-])[O-])[C@@H]3O)[C@@H](O)[C@H]2O)C=CC1
- H(+) [hydron]: CHEBI:15378; formula H, charge 1; SMILES [H+]
Reaction SMILES (left to right): CC(C)C(C)[NH3+].NC(=O)C1=CC=C[N+]([C@@H]2O[C@H](COP(=O)([O-])OP(=O)([O-])OC[C@H]3O[C@@H](N4C=NC5=C4N=CN=C5N)[C@H](OP(=O)([O-])[O-])[C@@H]3O)[C@@H](O)[C@H]2O)=C1.[H]O[H]>>CC(=O)C(C)C.[H][N+]([H])([H])[H].NC(=O)C1=CN([C@@H]2O[C@H](COP(=O)([O-])OP(=O)([O-])OC[C@H]3O[C@@H](N4C=NC5=C4N=CN=C5N)[C@H](OP(=O)([O-])[O-])[C@@H]3O)[C@@H](O)[C@H]2O)C=CC1.[H+]
Status: approved, chemically balanced.
Comment: Published in: Mayol, O., Bastard, K., Beloti, L., Frese, A., Turkenburg, J.P., Petit, J.L., Mariage, A., Debard, A., Pellouin, V., Perret, A., de Berardinis, V., Zaparucha, A., Grogan, G. and Vergne-Vaxelaire, C. A family of native amine dehydrogenases for the asymmetric reductive amination of ketones. Nature Catalysis 2 (2019) 324–333. DOI:10.1038/s41929-019-0249-z
Specific form of: a secondary alkyl amine + NADP(+) + H2O = a ketone + NH4(+) + NADPH + H(+) (RHEA:74179)
